Organism: Homo sapiens
Source: ImmPort immune gene lists

Genes (52):
- CXCR3 (C-X-C motif chemokine receptor 3)
- ROBO3 (roundabout guidance receptor 3)
- PLAUR (plasminogen activator, urokinase receptor)
- CYSLTR1 (cysteinyl leukotriene receptor 1)
- CXCR1 (C-X-C motif chemokine receptor 1)
- PLXNB1 (plexin B1)
- GPR17 (G protein-coupled receptor 17)
- CCRL2 (C-C motif chemokine receptor like 2)
- PLXNA2 (plexin A2)
- FPR2 (formyl peptide receptor 2)
- CCR1 (C-C motif chemokine receptor 1)
- CCR3 (C-C motif chemokine receptor 3)
- CX3CR1 (C-X3-C motif chemokine receptor 1)
- ROBO1 (roundabout guidance receptor 1)
- EDNRB (endothelin receptor type B)
- C5AR2 (complement C5a receptor 2)
- GPR32 (G protein-coupled receptor 32)
- CCR8 (C-C motif chemokine receptor 8)
- FPR1 (formyl peptide receptor 1)
- PTAFR (platelet activating factor receptor)
- CCR5 (C-C motif chemokine receptor 5)
- CCR6 (C-C motif chemokine receptor 6)
- LTB4R2 (leukotriene B4 receptor 2)
- RXFP3 (relaxin family peptide receptor 3)
- EDNRA (endothelin receptor type A)
- LTB4R (leukotriene B4 receptor)
- ACKR2 (atypical chemokine receptor 2)
- PLXND1 (plexin D1)
- CXCR6 (C-X-C motif chemokine receptor 6)
- ROBO2 (roundabout guidance receptor 2)
- ACKR3 (atypical chemokine receptor 3)
- CYSLTR2 (cysteinyl leukotriene receptor 2)
- CXCR2 (C-X-C motif chemokine receptor 2)
- ACKR1 (atypical chemokine receptor 1 (Duffy blood group))
- GPR33 (G protein-coupled receptor 33)
- CMKLR1 (chemerin chemokine-like receptor 1)
- CCR7 (C-C motif chemokine receptor 7)
- CCR4 (C-C motif chemokine receptor 4)
- CXCR4 (C-X-C motif chemokine receptor 4)
- CCR9 (C-C motif chemokine receptor 9)
- CCR10 (C-C motif chemokine receptor 10)
- C5AR1 (complement C5a receptor 1)
- PTGDR2 (prostaglandin D2 receptor 2)
- PLXNB3 (plexin B3)
- ACKR4 (atypical chemokine receptor 4)
- PLXNA4 (plexin A4)
- PLXNA3 (plexin A3)
- CXCR5 (C-X-C motif chemokine receptor 5)
- PLXNB2 (plexin B2)
- PLXNA1 (plexin A1)
- PLXNC1 (plexin C1)
- XCR1 (X-C motif chemokine receptor 1)

Set: Chemokine Receptors
